A biochemical reaction

[Equation]
7,8-Dihydroneopterin 3'-triphosphate <=> 6-(Hydroxymethyl)-7,8-dihydropterin + Glycolaldehyde triphosphate

[Compounds]
6-(Hydroxymethyl)-7,8-dihydropterin (C01300, C7H9N5O2)
7,8-Dihydroneopterin 3'-triphosphate (C04895, C9H16N5O13P3)
Glycolaldehyde triphosphate (C21615, C2H7O11P3)

[Substrate-product pairs]
7,8-Dihydroneopterin 3'-triphosphate / Glycolaldehyde triphosphate (RC00721)
6-(Hydroxymethyl)-7,8-dihydropterin / 7,8-Dihydroneopterin 3'-triphosphate (RC00943)

[Pathways]
Folate biosynthesis (map00790)
Metabolic pathways (map01100)
Biosynthesis of cofactors (map01240)

[Modules]
Tetrahydrofolate biosynthesis, mediated by PTPS, GTP => THF (M00841)

This reaction is 7,8-dihydroneopterin-3'-triphosphate glycolaldehyde-phosphate-lyase [6-(hydroxymethyl)-7,8-dihydropterin-forming].
KEGG reaction R11719

[Enzymes]
dihydroneopterin triphosphate aldolase (EC 4.1.2.60)

[Orthologs]
dihydroneopterin triphosphate aldolase (PTPS-III) / 6-pyruvoyltetrahydropterin synthase (PTPS, K22101)

[Cross-references]
RHEA: 52775
